MicroRNAs en route to the clinic: progress in validating and targeting microRNAs for cancer therapy
MicroRNAs en route to the clinic: progress in validating and targeting microRNAs for cancer therapy. Andrea L. Kasinski, et al. Nat Rev Cancer. ;11(12):849-864. PMC4314215, Figure 4

Metastasis occurs through a series of stages: local invasion, intravasation, extravasation and colonization (as indicated by the blue boxes). Protein-coding genes and microRNAs (miRNAs) that promote (shown in green) or prevent (shown in red) metastasis are involved at each step (the figure covers only those pathways that are discussed in the main text). miR-200 directly represses the expression of the mesenchymal markers zinc finger E-box-binding homeobox 1 (ZEB1) and ZEB2 in quiescent cells. As such, during the epithelial to mesenchymal transition (EMT) when miR-200 levels are reduced, the expression of ZEB1 and ZEB2 becomes elevated. ZEB1 and ZEB2 transcriptionally repress E-cadherin, a cell adhesion molecule that is lost in aggressive and metastatic tumours; thus, cells missing miR-200 are more able to disseminate and invade surrounding tissue. Furthermore, the inhibition between miR-200, and ZEB1 and ZEB2 is mutual, leading to a potentially bistable system: either high miR-200 and low ZEB1 and ZEB2 levels, or high ZEB1 and ZEB2 and low miR-200 levels. This latter state would seem to be particularly dangerous and could lead to aggressive tumours. Based on its miRNA-processing ability, DICER is positioned upstream of miR-200. DICER1 itself is positively regulated at the transcriptional level by the full-length isoform of p63 (TAp63), and is negatively regulated by miR-103, miR-107 and let-7. In addition to suppressing DICER expression, let-7 also inhibits the oncogenic RAS–RAF–MEK pathway and HMGA2, an upstream activator of SNAIL. SNAIL inhibits E-cadherin, leading to local invasion and intravasation. Antimetastatic miRNAs that are involved outside of the E-cadherin pathway include miR-10b, which suppresses the expression of HOXD10; miR-335, which impairs SOX4 and tenascin C (TNC) signalling; and miR-31, which prevents all steps of metastasis through inhibiting the expression of integrin-α5, radixin (RDX) and RHOA. RKIP, RAF kinase inhibitory protein.

Possible Homo sapiens genes, matched automatically to the figure's text: ZEB1, ZEB2, CDH1, HMGA2, SOX4, TNC, RDX, RHOA, MYC
